# TLR3
Class: catalytic receptor
Family: Toll-like receptor family
Genes: human TLR3; mouse Tlr3; rat Tlr3

Ligands:
1. poly(I:C) (agonist, non-selective; human; PMID 11607032)
2. rintatolimod (agonist; human; PMID 19200817)